The metabolic pathway related to the effects of Alpha-MSH
Metabolomics Reveals the Alteration of Metabolic Pathway by Alpha-Melanocyte-Stimulating Hormone in B16F10 Melanoma Cells. Seung-Ho Seo, et al. Molecules. 2020 Aug;25(15):3384. PMC7436294, F3

Schematic of the metabolic pathway related to the effects of α-MSH. The metabolites in blue and red represent the potential biomarkers that are increased or decreased by α-MSH treatment, respectively. Symbols (*) indicate significant difference (* p < 0.05; ** p < 0.01; *** p < 0.001).

Automatic matches of the figure's words to Homo sapiens gene names (unchecked): STAMBP
